Dexamethasone (part 39 of 41)
Homo sapiens, Comparative Toxicogenomics Database, MeSH D003907

- [Dexamethasone co-treated with 1-Methyl-3-isobutylxanthine co-treated with INS protein] results in increased lipid droplet formation, in Bone Marrow, Mesenchymal Stem Cells, Cells, Cultured (PMID 31016361, 34864131)
- [Dexamethasone co-treated with 1-Methyl-3-isobutylxanthine co-treated with INS protein] results in increased lipid droplet formation, in Adipose Tissue, Stem Cells, Cells, Cultured, Intracellular Space (PMID 33865937)
- Dexamethasone results in increased lipid droplet formation, in Hep G2 Cells (PMID 35589016)
- Diethylhexyl Phthalate promotes the reaction [[Dexamethasone co-treated with 1-Methyl-3-isobutylxanthine co-treated with INS protein] results in increased lipid droplet formation], in Bone Marrow, Mesenchymal Stem Cells, Cells, Cultured (PMID 34864131)
- dioxybenzone promotes the reaction [[Glucose co-treated with Dexamethasone co-treated with 1-Methyl-3-isobutylxanthine co-treated with INS1 protein] results in increased lipid droplet formation], in Bone Marrow, Mesenchymal Stem Cells, Cells, Cultured (PMID 32407875)
- Fulvestrant inhibits the reaction [bisphenol F promotes the reaction [[Dexamethasone co-treated with 1-Methyl-3-isobutylxanthine co-treated with INS protein] results in increased lipid droplet formation]], in Adipose Tissue, Stem Cells, Cells, Cultured, Intracellular Space (PMID 33865937)
- [Glucose co-treated with Dexamethasone co-treated with 1-Methyl-3-isobutylxanthine co-treated with INS1 protein] results in increased lipid droplet formation, in Bone Marrow, Mesenchymal Stem Cells, Cells, Cultured (PMID 32407875)
- [INS protein co-treated with Dexamethasone co-treated with 1-Methyl-3-isobutylxanthine co-treated with Indomethacin] results in increased lipid droplet formation, in Subcutaneous Fat, Cells, Cultured (PMID 28628672)
- Mifepristone inhibits the reaction [Dexamethasone results in increased lipid droplet formation], in Hep G2 Cells (PMID 35589016)
- octocrylene promotes the reaction [[Dexamethasone co-treated with 1-Methyl-3-isobutylxanthine co-treated with INS protein] results in increased lipid droplet formation], in Bone Marrow, Mesenchymal Stem Cells, Cells, Cultured (PMID 34864131)
- oxybenzone promotes the reaction [[Dexamethasone co-treated with 1-Methyl-3-isobutylxanthine co-treated with INS protein] results in increased lipid droplet formation], in Bone Marrow, Mesenchymal Stem Cells, Cells, Cultured (PMID 34864131)
- oxybenzone promotes the reaction [[Glucose co-treated with Dexamethasone co-treated with 1-Methyl-3-isobutylxanthine co-treated with INS1 protein] results in increased lipid droplet formation], in Bone Marrow, Mesenchymal Stem Cells, Cells, Cultured (PMID 32407875)
- perfluorooctane sulfonic acid promotes the reaction [[Dexamethasone co-treated with 1-Methyl-3-isobutylxanthine co-treated with Indomethacin] results in increased lipid droplet formation], in Bone Marrow, Mesenchymal Stem Cells, Cells, Cultured (PMID 30738844)
- Pioglitazone promotes the reaction [[Dexamethasone co-treated with 1-Methyl-3-isobutylxanthine co-treated with INS protein] results in increased lipid droplet formation], in Bone Marrow, Mesenchymal Stem Cells, Cells, Cultured (PMID 31016361, 34864131)
- Pioglitazone promotes the reaction [[Glucose co-treated with Dexamethasone co-treated with 1-Methyl-3-isobutylxanthine co-treated with INS1 protein] results in increased lipid droplet formation], in Bone Marrow, Mesenchymal Stem Cells, Cells, Cultured (PMID 32407875)
- [Rosiglitazone co-treated with TF protein co-treated with INS protein co-treated with Dexamethasone co-treated with 1-Methyl-3-isobutylxanthine co-treated with Hydrocortisone co-treated with Triiodothyronine] results in increased lipid droplet formation, in Mesenchymal Stem Cells (PMID 33476690)
- Rosmarinic Acid inhibits the reaction [[Rosiglitazone co-treated with TF protein co-treated with INS protein co-treated with Dexamethasone co-treated with 1-Methyl-3-isobutylxanthine co-treated with Hydrocortisone co-treated with Triiodothyronine] results in increased lipid droplet formation], in Mesenchymal Stem Cells (PMID 33476690)
- tributyltin promotes the reaction [[Dexamethasone co-treated with 1-Methyl-3-isobutylxanthine co-treated with INS protein] results in increased lipid droplet formation], in Bone Marrow, Mesenchymal Stem Cells, Cells, Cultured (PMID 31016361, 34864131)
- tributyltin promotes the reaction [[Glucose co-treated with Dexamethasone co-treated with 1-Methyl-3-isobutylxanthine co-treated with INS1 protein] results in increased lipid droplet formation], in Bone Marrow, Mesenchymal Stem Cells, Cells, Cultured (PMID 32407875)
- bisphenol AF promotes the reaction [[[INS protein co-treated with 1-Methyl-3-isobutylxanthine co-treated with Dexamethasone co-treated with Rosiglitazone] affects lipid metabolic process] which results in increased abundance of Lipids], in Cells, Cultured (PMID 31596606)
- [INS protein co-treated with 1-Methyl-3-isobutylxanthine co-treated with Dexamethasone co-treated with Rosiglitazone] affects lipid metabolic process, in Cells, Cultured (PMID 31596606)
- [[INS protein co-treated with 1-Methyl-3-isobutylxanthine co-treated with Dexamethasone co-treated with Rosiglitazone] affects lipid metabolic process] which results in increased abundance of Lipids, in Cells, Cultured (PMID 31596606)
- [Dexamethasone co-treated with ascorbate-2-phosphate co-treated with beta-glycerophosphoric acid co-treated with Cholecalciferol] affects lipid oxidation, in Bone and Bones, Cell Line, Tumor (PMID 22940495)
- [[Dexamethasone co-treated with ascorbate-2-phosphate co-treated with beta-glycerophosphoric acid co-treated with Cholecalciferol] affects lipid oxidation] which affects the abundance of Thiobarbituric Acid Reactive Substances, in Bone and Bones, Cell Line, Tumor (PMID 22940495)
- Rosiglitazone promotes the reaction [[Dexamethasone co-treated with 1-Methyl-3-isobutylxanthine co-treated with Indomethacin] results in increased lipid storage], in Mesenchymal Stem Cells (PMID 30382123)
- Dexamethasone results in decreased macrophage activation, in Macrophages, Cells, Cultured (PMID 2579101)
- Dexamethasone inhibits the reaction [CD28 protein results in increased MAPK cascade], in CD4-Positive T-Lymphocytes (PMID 20363256)
- Dexamethasone inhibits the reaction [Mitomycin results in increased MAPK cascade], in Cornea, Fibroblasts, Cells, Cultured (PMID 20002897)
- Dexamethasone results in increased micronucleus organization, in A549 Cells (PMID 35866224)
- [acetyl methyl tetramethyl tetralin co-treated with Biotin co-treated with Pantothenic Acid co-treated with Dexamethasone co-treated with INS1 protein co-treated with 1-Methyl-3-isobutylxanthine co-treated with Thyroxine co-treated with TF protein] results in decreased mitochondrion organization, in Adipocytes, Cells, Cultured (PMID 34323617)
- [[acetyl methyl tetramethyl tetralin co-treated with Biotin co-treated with Pantothenic Acid co-treated with Dexamethasone co-treated with INS1 protein co-treated with 1-Methyl-3-isobutylxanthine co-treated with Thyroxine co-treated with TF protein] results in decreased mitochondrion organization] which results in decreased expression of SDHA protein, in Adipocytes, Cells, Cultured (PMID 34323617)
- [quinoxyfen co-treated with Biotin co-treated with Pantothenic Acid co-treated with Dexamethasone co-treated with INS1 protein co-treated with 1-Methyl-3-isobutylxanthine co-treated with Thyroxine co-treated with TF protein] results in decreased mitochondrion organization, in Adipocytes, Cells, Cultured (PMID 34323617)
- [[quinoxyfen co-treated with Biotin co-treated with Pantothenic Acid co-treated with Dexamethasone co-treated with INS1 protein co-treated with 1-Methyl-3-isobutylxanthine co-treated with Thyroxine co-treated with TF protein] results in decreased mitochondrion organization] which results in decreased expression of SDHA protein, in Adipocytes, Cells, Cultured (PMID 34323617)
- bafilomycin A1 inhibits the reaction [Dexamethasone affects mitotic cell cycle process], in Hepatocytes, Cell Line (PMID 33359579)
- Dexamethasone affects mitotic cell cycle process, in Hepatocytes, Cell Line (PMID 33359579)
- Dexamethasone results in increased negative regulation of cell migration, in Pancreas, Cell Line, Tumor (PMID 32619553)
- Mifepristone inhibits the reaction [Dexamethasone results in increased negative regulation of cell migration], in Pancreas, Cell Line, Tumor (PMID 32619553)
- NR3C1 protein promotes the reaction [Dexamethasone results in increased negative regulation of cell migration], in Pancreas, Cell Line, Tumor (PMID 32619553)
- Dexamethasone affects negative regulation of cell population proliferation, in Synovial Membrane, Cells, Cultured (PMID 23137833)
- Dexamethasone results in increased negative regulation of cell population proliferation, in Pancreas, Cell Line, Tumor (PMID 32619553)
- Dexamethasone results in increased negative regulation of cell population proliferation, in Induced Pluripotent Stem Cells, Cell Line, Embryoid Bodies (PMID 34742744)
- Mifepristone inhibits the reaction [Dexamethasone results in increased negative regulation of cell population proliferation], in Pancreas, Cell Line, Tumor (PMID 32619553)
- NR3C1 protein promotes the reaction [Dexamethasone results in increased negative regulation of cell population proliferation], in Pancreas, Cell Line, Tumor (PMID 32619553)
- HDAC5 protein promotes the reaction [Dexamethasone results in increased negative regulation of cortisol secretion], in Adrenal Cortex, Cell Line, Tumor (PMID 35246761)
- NR3C1 protein promotes the reaction [Dexamethasone results in increased negative regulation of cortisol secretion], in Adrenal Cortex, Cell Line, Tumor (PMID 35246761)
- Dexamethasone results in increased negative regulation of epithelial to mesenchymal transition, in Pancreas, Cell Line, Tumor (PMID 32619553)
- Dexamethasone results in increased negative regulation of epithelial to mesenchymal transition, in Pancreas, Cell Line, Tumor, Heterografts (PMID 32619553)
- Mifepristone inhibits the reaction [Dexamethasone results in increased negative regulation of epithelial to mesenchymal transition], in Pancreas, Cell Line, Tumor (PMID 32619553)
- Mifepristone inhibits the reaction [Dexamethasone results in increased negative regulation of epithelial to mesenchymal transition], in Pancreas, Cell Line, Tumor, Heterografts (PMID 32619553)
- 2-(4-morpholinyl)-8-phenyl-4H-1-benzopyran-4-one inhibits the reaction [Dexamethasone inhibits the reaction [sodium bisulfide results in increased negative regulation of establishment of endothelial barrier]], in Lung, Microvessels, Endothelial Cells (PMID 32404561)
- Dexamethasone inhibits the reaction [sodium bisulfide results in increased negative regulation of establishment of endothelial barrier], in Lung, Microvessels, Endothelial Cells (PMID 32404561)
- Dexamethasone results in increased negative regulation of glucose import, in Subcutaneous Fat, Adipocytes (PMID 32976960)
- [1-Methyl-3-isobutylxanthine co-treated with Dexamethasone co-treated with INS protein] results in increased negative regulation of hepatic stellate cell activation, in Hepatic Stellate Cells, Cell Line (PMID 26806094)
- Dexamethasone results in increased negative regulation of I-kappaB kinase/NF-kappaB signaling, in Pancreas, Cell Line, Tumor (PMID 32619553)
- Mifepristone inhibits the reaction [Dexamethasone results in increased negative regulation of I-kappaB kinase/NF-kappaB signaling], in Pancreas, Cell Line, Tumor (PMID 32619553)
- Dexamethasone results in increased negative regulation of NF-kappaB transcription factor activity, in Neuroglia, Cell Line, Tumor (PMID 23872422)
- Dexamethasone results in increased negative regulation of NF-kappaB transcription factor activity, in HeLa Cells (PMID 23872422)
- Dexamethasone results in increased negative regulation of protein localization to nucleus, in Pancreas, Cell Line, Tumor (PMID 32619553)
- [Dexamethasone results in increased negative regulation of protein localization to nucleus] which affects the localization of RELA protein, in Pancreas, Cell Line, Tumor (PMID 32619553)
- [Dexamethasone results in increased negative regulation of protein localization to nucleus] which affects the localization of RELA protein modified form, in Pancreas, Cell Line, Tumor (PMID 32619553)
- Mifepristone inhibits the reaction [Dexamethasone results in increased negative regulation of protein localization to nucleus], in Pancreas, Cell Line, Tumor (PMID 32619553)
- Mifepristone inhibits the reaction [[Dexamethasone results in increased negative regulation of protein localization to nucleus] which affects the localization of RELA protein], in Pancreas, Cell Line, Tumor (PMID 32619553)
- Mifepristone inhibits the reaction [[Dexamethasone results in increased negative regulation of protein localization to nucleus] which affects the localization of RELA protein modified form], in Pancreas, Cell Line, Tumor (PMID 32619553)
- [beta-glycerophosphoric acid co-treated with Dexamethasone co-treated with ascorbate-2-phosphate] results in increased ossification, in Endometrium, Mesenchymal Stem Cells, Cells, Cultured (PMID 28298639)
- [[beta-glycerophosphoric acid co-treated with Dexamethasone co-treated with ascorbate-2-phosphate] results in increased ossification] which results in increased abundance of Calcium, in Endometrium, Mesenchymal Stem Cells, Cells, Cultured (PMID 28298639)
- [[beta-glycerophosphoric acid co-treated with Dexamethasone co-treated with ascorbate-2-phosphate] results in increased ossification] which results in increased expression of RUNX2 mRNA, in Endometrium, Mesenchymal Stem Cells, Cells, Cultured (PMID 28298639)
- [Dexamethasone co-treated with beta-glycerophosphoric acid co-treated with Ascorbic Acid] results in increased ossification, in Bone and Bones, Mesenchymal Stem Cells, Cells, Cultured (PMID 34020675)
- [[Dexamethasone co-treated with beta-glycerophosphoric acid co-treated with Ascorbic Acid] results in increased ossification] which results in increased abundance of Calcium, in Bone and Bones, Mesenchymal Stem Cells, Cells, Cultured (PMID 34020675)
- neohesperidin promotes the reaction [[Dexamethasone co-treated with beta-glycerophosphoric acid co-treated with Ascorbic Acid] results in increased ossification], in Bone and Bones, Mesenchymal Stem Cells, Cells, Cultured (PMID 34020675)
- neohesperidin promotes the reaction [[[Dexamethasone co-treated with beta-glycerophosphoric acid co-treated with Ascorbic Acid] results in increased ossification] which results in increased abundance of Calcium], in Bone and Bones, Mesenchymal Stem Cells, Cells, Cultured (PMID 34020675)
- Ammonium Chloride inhibits the reaction [[Dexamethasone co-treated with ascorbate-2-phosphate co-treated with beta-glycerophosphoric acid] results in increased osteoblast differentiation], in Dental Pulp, Mesenchymal Stem Cells, Cells, Cultured (PMID 23111315)
- bafilomycin A1 inhibits the reaction [[Dexamethasone co-treated with ascorbate-2-phosphate co-treated with beta-glycerophosphoric acid] results in increased osteoblast differentiation], in Dental Pulp, Mesenchymal Stem Cells, Cells, Cultured (PMID 23111315)
- Chloroquine inhibits the reaction [[Dexamethasone co-treated with ascorbate-2-phosphate co-treated with beta-glycerophosphoric acid] results in increased osteoblast differentiation], in Dental Pulp, Mesenchymal Stem Cells, Cells, Cultured (PMID 23111315)
- [Dexamethasone co-treated with ascorbate-2-phosphate co-treated with beta-glycerophosphoric acid] results in increased osteoblast differentiation, in Dental Pulp, Mesenchymal Stem Cells, Cells, Cultured (PMID 23111315)
- [Dexamethasone co-treated with ascorbate-2-phosphate co-treated with beta-glycerophosphoric acid] results in increased osteoblast differentiation, in Dental Pulp, Stem Cells, Cells, Cultured (PMID 34562440)
- [[Dexamethasone co-treated with ascorbate-2-phosphate co-treated with beta-glycerophosphoric acid] results in increased osteoblast differentiation] which affects the expression of SQSTM1 protein, in Dental Pulp, Mesenchymal Stem Cells, Cells, Cultured (PMID 23111315)
- [[Dexamethasone co-treated with ascorbate-2-phosphate co-treated with beta-glycerophosphoric acid] results in increased osteoblast differentiation] which affects the phosphorylation of MTOR protein, in Dental Pulp, Mesenchymal Stem Cells, Cells, Cultured (PMID 23111315)
- [[Dexamethasone co-treated with ascorbate-2-phosphate co-treated with beta-glycerophosphoric acid] results in increased osteoblast differentiation] which affects the phosphorylation of RPS6KB1 protein, in Dental Pulp, Mesenchymal Stem Cells, Cells, Cultured (PMID 23111315)
- [[Dexamethasone co-treated with ascorbate-2-phosphate co-treated with beta-glycerophosphoric acid] results in increased osteoblast differentiation] which results in increased expression of BECN1 protein, in Dental Pulp, Mesenchymal Stem Cells, Cells, Cultured (PMID 23111315)
- [[Dexamethasone co-treated with ascorbate-2-phosphate co-treated with beta-glycerophosphoric acid] results in increased osteoblast differentiation] which results in increased expression of BGLAP mRNA, in Dental Pulp, Mesenchymal Stem Cells, Cells, Cultured (PMID 23111315)
- [[Dexamethasone co-treated with ascorbate-2-phosphate co-treated with beta-glycerophosphoric acid] results in increased osteoblast differentiation] which results in increased expression of BMP2 mRNA, in Dental Pulp, Mesenchymal Stem Cells, Cells, Cultured (PMID 23111315)
- [[Dexamethasone co-treated with ascorbate-2-phosphate co-treated with beta-glycerophosphoric acid] results in increased osteoblast differentiation] which results in increased expression of RUNX2 mRNA, in Dental Pulp, Mesenchymal Stem Cells, Cells, Cultured (PMID 23111315)
- [[Dexamethasone co-treated with ascorbate-2-phosphate co-treated with beta-glycerophosphoric acid] results in increased osteoblast differentiation] which results in increased phosphorylation of AKT1 protein, in Dental Pulp, Mesenchymal Stem Cells, Cells, Cultured (PMID 23111315)
- [[Dexamethasone co-treated with ascorbate-2-phosphate co-treated with beta-glycerophosphoric acid] results in increased osteoblast differentiation] which results in increased phosphorylation of RPTOR protein, in Dental Pulp, Mesenchymal Stem Cells, Cells, Cultured (PMID 23111315)
- [Dexamethasone co-treated with Ascorbic Acid co-treated with beta-glycerophosphoric acid] results in increased osteoblast differentiation, in Bone Marrow, Mesenchymal Stem Cells, Cells, Cultured (PMID 30738844)
- [Dexamethasone co-treated with beta-glycerophosphoric acid] results in increased osteoblast differentiation, in Mesenchymal Stem Cells, Cells, Cultured (PMID 28975700)
- [[Dexamethasone co-treated with beta-glycerophosphoric acid] results in increased osteoblast differentiation] which results in increased expression of VCL protein, in Mesenchymal Stem Cells, Cells, Cultured (PMID 28975700)
- dorsomorphin inhibits the reaction [[Dexamethasone co-treated with ascorbate-2-phosphate co-treated with beta-glycerophosphoric acid] results in increased osteoblast differentiation], in Dental Pulp, Mesenchymal Stem Cells, Cells, Cultured (PMID 23111315)
- [Hydroxychloroquine co-treated with Simvastatin] inhibits the reaction [[Dexamethasone co-treated with beta-glycerophosphoric acid] results in increased osteoblast differentiation], in Mesenchymal Stem Cells, Cells, Cultured (PMID 28975700)
- Hydroxychloroquine inhibits the reaction [[Dexamethasone co-treated with beta-glycerophosphoric acid] results in increased osteoblast differentiation], in Mesenchymal Stem Cells, Cells, Cultured (PMID 28975700)
- [Hydroxychloroquine inhibits the reaction [[Dexamethasone co-treated with beta-glycerophosphoric acid] results in increased osteoblast differentiation]] which affects the expression of ACAT2 mRNA, in Mesenchymal Stem Cells, Cells, Cultured (PMID 28975700)
- [Hydroxychloroquine inhibits the reaction [[Dexamethasone co-treated with beta-glycerophosphoric acid] results in increased osteoblast differentiation]] which affects the expression of CTNS mRNA, in Mesenchymal Stem Cells, Cells, Cultured (PMID 28975700)
- [Hydroxychloroquine inhibits the reaction [[Dexamethasone co-treated with beta-glycerophosphoric acid] results in increased osteoblast differentiation]] which affects the expression of CTSK mRNA, in Mesenchymal Stem Cells, Cells, Cultured (PMID 28975700)
- [Hydroxychloroquine inhibits the reaction [[Dexamethasone co-treated with beta-glycerophosphoric acid] results in increased osteoblast differentiation]] which affects the expression of DHCR7 mRNA, in Mesenchymal Stem Cells, Cells, Cultured (PMID 28975700)
- [Hydroxychloroquine inhibits the reaction [[Dexamethasone co-treated with beta-glycerophosphoric acid] results in increased osteoblast differentiation]] which affects the expression of GPNMB mRNA, in Mesenchymal Stem Cells, Cells, Cultured (PMID 28975700)
- Hydroxychloroquine inhibits the reaction [[[Dexamethasone co-treated with beta-glycerophosphoric acid] results in increased osteoblast differentiation] which results in increased expression of VCL protein], in Mesenchymal Stem Cells, Cells, Cultured (PMID 28975700)
- MAP1LC3B protein affects the reaction [[Dexamethasone co-treated with ascorbate-2-phosphate co-treated with beta-glycerophosphoric acid] results in increased osteoblast differentiation], in Dental Pulp, Mesenchymal Stem Cells, Cells, Cultured (PMID 23111315)
- MTOR protein affects the reaction [[Dexamethasone co-treated with ascorbate-2-phosphate co-treated with beta-glycerophosphoric acid] results in increased osteoblast differentiation], in Dental Pulp, Mesenchymal Stem Cells, Cells, Cultured (PMID 23111315)
- Rutin promotes the reaction [[Dexamethasone co-treated with ascorbate-2-phosphate co-treated with beta-glycerophosphoric acid] results in increased osteoblast differentiation], in Dental Pulp, Stem Cells, Cells, Cultured (PMID 34562440)
- Simvastatin inhibits the reaction [[Dexamethasone co-treated with beta-glycerophosphoric acid] results in increased osteoblast differentiation], in Mesenchymal Stem Cells, Cells, Cultured (PMID 28975700)
- Sirolimus inhibits the reaction [[Dexamethasone co-treated with ascorbate-2-phosphate co-treated with beta-glycerophosphoric acid] results in increased osteoblast differentiation], in Dental Pulp, Mesenchymal Stem Cells, Cells, Cultured (PMID 23111315)
- [Dexamethasone co-treated with beta-glycerophosphoric acid co-treated with ascorbate-2-phosphate] affects phosphate ion homeostasis, in Dental Pulp, Stem Cells (PMID 35738543)
- [[Dexamethasone co-treated with beta-glycerophosphoric acid co-treated with ascorbate-2-phosphate] affects phosphate ion homeostasis] which results in increased metabolism of Organophosphates, in Dental Pulp, Stem Cells (PMID 35738543)
- lead nitrate inhibits the reaction [[Dexamethasone co-treated with beta-glycerophosphoric acid co-treated with ascorbate-2-phosphate] affects phosphate ion homeostasis], in Dental Pulp, Stem Cells (PMID 35738543)
- lead nitrate inhibits the reaction [[[Dexamethasone co-treated with beta-glycerophosphoric acid co-treated with ascorbate-2-phosphate] affects phosphate ion homeostasis] which results in increased metabolism of Organophosphates], in Dental Pulp, Stem Cells (PMID 35738543)
- CAT protein inhibits the reaction [[Dexamethasone co-treated with ascorbate-2-phosphate co-treated with beta-glycerophosphoric acid co-treated with Cholecalciferol] results in increased positive regulation of alkaline phosphatase activity], in Bone and Bones, Cell Line, Tumor (PMID 22940495)
- [Dexamethasone co-treated with ascorbate-2-phosphate co-treated with beta-glycerophosphoric acid co-treated with Cholecalciferol] results in increased positive regulation of alkaline phosphatase activity, in Bone and Bones, Cell Line, Tumor (PMID 22940495)
- PARG mRNA promotes the reaction [[Dexamethasone co-treated with ascorbate-2-phosphate co-treated with beta-glycerophosphoric acid co-treated with Cholecalciferol] results in increased positive regulation of alkaline phosphatase activity], in Bone and Bones, Cell Line, Tumor (PMID 22940495)
- PARP1 mRNA promotes the reaction [[Dexamethasone co-treated with ascorbate-2-phosphate co-treated with beta-glycerophosphoric acid co-treated with Cholecalciferol] results in increased positive regulation of alkaline phosphatase activity], in Bone and Bones, Cell Line, Tumor (PMID 22940495)
- benzyloxycarbonylvalyl-alanyl-aspartyl fluoromethyl ketone inhibits the reaction [[Dexamethasone co-treated with ascorbate-2-phosphate co-treated with beta-glycerophosphoric acid co-treated with Cholecalciferol] results in increased positive regulation of apoptotic process], in Bone and Bones, Cell Line, Tumor (PMID 22940495)
- CAT protein inhibits the reaction [[Dexamethasone co-treated with ascorbate-2-phosphate co-treated with beta-glycerophosphoric acid co-treated with Cholecalciferol] results in increased positive regulation of apoptotic process], in Bone and Bones, Cell Line, Tumor (PMID 22940495)
- CAT protein inhibits the reaction [[Dexamethasone co-treated with ascorbate-2-phosphate co-treated with beta-glycerophosphoric acid co-treated with Cholecalciferol] results in increased positive regulation of apoptotic process], in Chorion, Mesenchymal Stem Cells, Cells, Cultured (PMID 22940495)
- [Dexamethasone co-treated with ascorbate-2-phosphate co-treated with beta-glycerophosphoric acid co-treated with Cholecalciferol] results in increased positive regulation of apoptotic process, in Bone and Bones, Cell Line, Tumor (PMID 22940495)
- [Dexamethasone co-treated with ascorbate-2-phosphate co-treated with beta-glycerophosphoric acid co-treated with Cholecalciferol] results in increased positive regulation of apoptotic process, in Chorion, Mesenchymal Stem Cells, Cells, Cultured (PMID 22940495)
- [Dexamethasone co-treated with Bortezomib] results in increased positive regulation of apoptotic process, in Plasma Cells, Cell Line, Tumor (PMID 23063726)
- Dexamethasone promotes the reaction [Gold results in increased positive regulation of apoptotic process], in HeLa Cells (PMID 19760634)
- Dexamethasone promotes the reaction [Nanotubes, Carbon results in increased positive regulation of apoptotic process], in HeLa Cells (PMID 19760634)
- Dexamethasone promotes the reaction [Silver results in increased positive regulation of apoptotic process], in HeLa Cells (PMID 19760634)
- Dexamethasone results in increased positive regulation of apoptotic process, in Dermis, Microvessels, Endothelial Cells, Cell Line, Transformed (PMID 25447644)
- Dexamethasone results in increased positive regulation of apoptotic process, in Lymphoid Progenitor Cells (PMID 22010212)
- Dexamethasone results in increased positive regulation of apoptotic process, in Induced Pluripotent Stem Cells, Cell Line, Embryoid Bodies (PMID 34742744)
- Dexamethasone results in increased positive regulation of apoptotic process, in Lymphocytes, Cell Line (PMID 11426834)
- Glutathione inhibits the reaction [[Dexamethasone co-treated with ascorbate-2-phosphate co-treated with beta-glycerophosphoric acid co-treated with Cholecalciferol] results in increased positive regulation of apoptotic process], in Bone and Bones, Cell Line, Tumor (PMID 22940495)
- N-(oxo-5,6-dihydrophenanthridin-2-yl)-N,N-dimethylacetamide hydrochloride promotes the reaction [[Dexamethasone co-treated with ascorbate-2-phosphate co-treated with beta-glycerophosphoric acid co-treated with Cholecalciferol] results in increased positive regulation of apoptotic process], in Chorion, Mesenchymal Stem Cells, Cells, Cultured (PMID 22940495)
- PARG mRNA affects the reaction [[Dexamethasone co-treated with ascorbate-2-phosphate co-treated with beta-glycerophosphoric acid co-treated with Cholecalciferol] results in increased positive regulation of apoptotic process], in Bone and Bones, Cell Line, Tumor (PMID 22940495)
- PARP1 mRNA inhibits the reaction [[Dexamethasone co-treated with ascorbate-2-phosphate co-treated with beta-glycerophosphoric acid co-treated with Cholecalciferol] results in increased positive regulation of apoptotic process], in Bone and Bones, Cell Line, Tumor (PMID 22940495)
- PARP1 mRNA promotes the reaction [[Dexamethasone co-treated with ascorbate-2-phosphate co-treated with beta-glycerophosphoric acid co-treated with Cholecalciferol] results in increased positive regulation of apoptotic process], in Bone and Bones, Cell Line, Tumor (PMID 22940495)
- CAT protein inhibits the reaction [[Dexamethasone co-treated with ascorbate-2-phosphate co-treated with beta-glycerophosphoric acid co-treated with Cholecalciferol] results in increased positive regulation of biomineral tissue development], in Bone and Bones, Cell Line, Tumor (PMID 22940495)
- CAT protein inhibits the reaction [[Dexamethasone co-treated with ascorbate-2-phosphate co-treated with beta-glycerophosphoric acid co-treated with Cholecalciferol] results in increased positive regulation of biomineral tissue development], in Chorion, Mesenchymal Stem Cells, Cells, Cultured (PMID 22940495)
- [Dexamethasone co-treated with ascorbate-2-phosphate co-treated with beta-glycerophosphoric acid co-treated with Cholecalciferol] results in increased positive regulation of biomineral tissue development, in Bone and Bones, Cell Line, Tumor (PMID 22940495)
- [Dexamethasone co-treated with ascorbate-2-phosphate co-treated with beta-glycerophosphoric acid co-treated with Cholecalciferol] results in increased positive regulation of biomineral tissue development, in Chorion, Mesenchymal Stem Cells, Cells, Cultured (PMID 22940495)
- [Dexamethasone co-treated with beta-glycerophosphoric acid co-treated with Ascorbic Acid] results in increased positive regulation of biomineral tissue development, in Mesenchymal Stem Cells, Cells, Cultured (PMID 30382123)
